A biosynthetic gene cluster
Organism: Corynebacterium propinquum (NCBI taxon 43769)
Biosynthetic class: NRPS, Type I
Locus: RBMD01000006.1, positions 112874-122861. Evidence linking the locus to the compound: Gene expression correlated with compound production
Annotation: completeness unknown, quality questionable.

Genes, in cluster order
dnoG (D8M24_06360, RUP78896.1; 279 aa, - strand): ABC transporter ATP-binding protein. predicted role: transport
dnoF (D8M24_06365, RUP78897.1; 369 aa, - strand): iron ABC transporter permease. predicted role: transport
dnoE (D8M24_06370, RUP78898.1; 353 aa, - strand): iron ABC transporter permease. predicted role: transport
dnoD (D8M24_06375, RUP78899.1; 872 aa, - strand): GNAT family N-acetyltransferase. predicted role: biosynthetic; domains IucA_IucC
dnoC (D8M24_06380, RUP78900.1; 472 aa, - strand): L-lysine 6-monooxygenase. predicted role: biosynthetic, additional
dnoB (D8M24_06385, RUP78901.1; 512 aa, - strand): aminotransferase class V-fold PLP-dependent enzyme. predicted role: biosynthetic, additional; domain order Aminotran_5
dnoA (D8M24_06390, RUP78902.1; 357 aa, + strand): iron-siderophore ABC transporter substrate-binding protein. predicted role: transport

References: PMID 30578265

This cluster makes dehydroxynocardamine (MIBiG BGC0002073).

Compounds
dehydroxynocardamine: SMILES C1CCNC(=O)CCC(=O)NCCCCCN(C(=O)CCC(=O)NCCCCCN(C(=O)CCC(=O)NCC1)O)O; bioactivity: siderophore; database ids npatlas:NPA017033